OR1D5 (Homo sapiens): relations recorded in Comparative Toxicogenomics Database

OR1D5 is affected by cadmium atom [PMID 24376830]; potassium chromate [PMID 22714537].